Target: TGM2
Organism: Homo sapiens
Identifier: P21980
Protein name: Protein-glutamine gamma-glutamyltransferase 2

Regulation collected from pathway and interaction resources:
- CASP3 (Caspase-3) activates TGM2 [HPRD, SPIKE, Wang; PMID 10556977, 16189514]
- PRKACA (cAMP-dependent protein kinase catalytic subunit alpha) acts on TGM2 [HPRD, PhosphoSite, iPTMnet; PMID 16870138, 22142843]
- MAP3K12 (Mitogen-activated protein kinase kinase kinase 12) acts on TGM2 [HPRD, PhosphoPoint; PMID 10922377]
- Signalling regulators without a cited paper, each activates TGM2: ADRA1B [Wang]
- Signalling regulators without a cited paper, each inhibits TGM2: TBXA2R [Wang]
- AR (Androgen receptor) induces transcription of TGM2 [ExTRI, HTRIdb, NTNU.Curated; PMID 19058140, 20610535]
- NFKB1 complex induces transcription of TGM2 [ExTRI, NTNU.Curated; PMID 21156794, 9124352]
- NFKB1+NFKB2 complex induces transcription of TGM2 [ExTRI, NTNU.Curated; PMID 21156794, 9124352]
- NFKB1+REL complex induces transcription of TGM2 [ExTRI, NTNU.Curated; PMID 21156794, 9124352]
- NFKB1+RELA complex induces transcription of TGM2 [ExTRI, NTNU.Curated; PMID 21156794, 9124352]
- NFKB1+RELB complex induces transcription of TGM2 [ExTRI, NTNU.Curated; PMID 21156794, 9124352]
- NFKB2 complex induces transcription of TGM2 [ExTRI, NTNU.Curated; PMID 21156794, 9124352]
- NFKB2+REL complex induces transcription of TGM2 [ExTRI, NTNU.Curated; PMID 21156794, 9124352]
- NFKB2+RELA complex induces transcription of TGM2 [ExTRI, NTNU.Curated; PMID 21156794, 9124352]
- NFKB2+RELB complex induces transcription of TGM2 [ExTRI, NTNU.Curated; PMID 21156794, 9124352]
- REL complex induces transcription of TGM2 [ExTRI, NTNU.Curated; PMID 21156794, 9124352]
- RELA complex induces transcription of TGM2 [ExTRI, NTNU.Curated; PMID 21156794, 9124352]
- RELA+RELB complex induces transcription of TGM2 [ExTRI, NTNU.Curated; PMID 21156794, 9124352]
- RELB complex induces transcription of TGM2 [ExTRI, NTNU.Curated; PMID 21156794, 9124352]
- REL+RELA complex induces transcription of TGM2 [ExTRI, NTNU.Curated; PMID 21156794, 9124352]
- REL+RELB complex induces transcription of TGM2 [ExTRI, NTNU.Curated; PMID 21156794, 9124352]
- ESR2 (Estrogen receptor beta) induces transcription of TGM2 [HTRI, HTRIdb, DoRothEA confidence D; PMID 20034404]
- MTA1 (Metastasis-associated protein MTA1) induces transcription of TGM2 [ExTRI, NTNU.Curated; PMID 21156794]
- MYCN (N-myc proto-oncogene protein) represses transcription of TGM2 [ExTRI, NTNU.Curated; PMID 18003922]
- POU2F1 (POU domain, class 2, transcription factor 1) represses transcription of TGM2 [ExTRI, NTNU.Curated; PMID 19058140]
- RELA (Transcription factor p65) induces transcription of TGM2 [ExTRI, NTNU.Curated, ReMap, DoRothEA confidence D; PMID 21156794]
- hsa-miR-1285 targets the mRNA of TGM2 [miRTarBase; PMID 22294552]
- Small molecules without a cited paper, each acts on TGM2: 2733526, 3009, 31703, 451668, 5284616, 60750 [CancerDrugsDB]
- Phosphorylation at Thr162 by PRKDC [PhosphoSite, REACH]
- Phosphorylation at Ser215 by PRKACA [PhosphoSite]
- Phosphorylation at Ser216 by PRKACA [HPRD, PhosphoSite]
- Binding partners, no direction known: ANXA1 [HPRD, SPIKE; PMID 1670773, 16189514]; APP [HINT, IntAct, Lit-BM-17; PMID 19542224, 21832049, 28106549]; CDH1 [Lit-BM-17, SPIKE; PMID 16212417, 17145710]; FN1 [BioGRID, DIP, HINT, HPRD, IntAct, Lit-BM-17; PMID 11829448, 21368175, 20080707, 11278623, 22442151, 33961781, 11686302, 19738201]; HTT [HPRD, SPIKE; PMID 11442349, 16713569]; KPNA3 [HPRD, SPIKE; PMID 10100610, 16713569]; KPNA4 [HPRD, SPIKE; PMID 10100610, 16189514]; LPAR3 [Cui2007, Wang]; LTBP1 [HPRD, SPIKE; PMID 9060478]; RHOA [HPRD, SPIKE; PMID 11350930, 16189514]; SMAD2 [HPRD, SPIKE; PMID 15231748]; SMAD3 [HPRD, SPIKE; PMID 15231748, 16189514]; SPARC [HPRD, SPIKE; PMID 7730416, 16189514]; TGM2 [BioGRID, HINT, HPRD, Lit-BM-17, NetPath; PMID 11867708, 20450932, 25192068, 30321187, 31991788, 10100610, 21988832, 16709602]

Intercellular roles and location: cell surface ligand, ecm, ecm regulator, extracellular, intracellular, plasma membrane, receptor, secreted
NetPath pathways: Follicle-stimulating hormone (FSH)